ribociclib
Rattus norvegicus, Comparative Toxicogenomics Database, MeSH C000589651

Effects on cell and tissue processes:
- ribociclib results in increased activation of cysteine-type endopeptidase activity involved in apoptotic process, in Hepatocytes, Cells, Cultured (PMID 29655783)
- ribociclib results in decreased ATP biosynthetic process, in Hepatocytes, Cells, Cultured (PMID 29655783)
